NFG1 (SGD:S000004032)
GO-CAM causal activity model. Organism: Saccharomyces cerevisiae S288C.

Annotated activities:
- NFG1 has no recorded molecular function [no data found: GO_REF:0000015]
Other statements:
- NFG1 (located in cell periphery) [high throughput direct assay: PMID 26928762]
- NFG1 (located in fungal-type cell wall) [direct assay: PMID 10383953]
- NFG1 (located in fungal-type vacuole) [high throughput direct assay: PMID 26928762]